MNXR173613: R08927

Reaction: dTDP-3-oxo-2,6-dideoxy-D-glucose = dTDP-2,6-dideoxy-D-glycero-hex-2-enos-4-ulose
Not balanced or not checked.
Compounds:
- dTDP-3-oxo-2,6-dideoxy-D-glucose (MNXM11450; chebi:81458), C16H24N2O14P2, charge 0, SMILES CC1=CN([C@H]2C[C@H](O)[C@@H](COP(=O)(O)OP(=O)(O)O[C@@H]3CC(=O)[C@H](O)[C@@H](C)O3)O2)C(=O)NC1=O
- dTDP-2,6-dideoxy-D-glycero-hex-2-enos-4-ulose (MNXM162672; chebi:88119), C16H20N2O14P2, charge -2, SMILES CC1=CN([C@H]2C[C@H](O)[C@@H](COP(=O)([O-])OP(=O)([O-])O[C@@H]3C=C(O)C(=O)[C@@H](C)O3)O2)C(=O)NC1=O

The same reaction in each source database:
- ModelSEED rxn15868 (R08927): 2 H+ + dTDP 1-ester with (6R)-5,6-dihydro-4-hydroxy-6-methyl-5-oxo-2H-pyran = dTDP-3-oxo-2,6-dideoxy-D-glucose
